Tricarboxylic acid cycle in Campylobacter jejuni subsp. jejuni serotype O:2 (strain ATCC 700819 / NCTC 11168)

Class: Carbohydrate metabolism

Sub-pathway: (S)-malate from fumarate
Step 1 of 1: Fumarate hydratase class II, gene fumC (Cj1364c), UniProt O69294, EC 4.2.1.2
  (S)-malate = fumarate + H2O [RHEA:12460]
  Location: Cytoplasm
  Function: Involved in the TCA cycle. Catalyzes the stereospecific interconversion of fumarate to L-malate.
  Evidence for the pathway: by sequence model

Sub-pathway: oxaloacetate from (S)-malate (quinone route)
Step 1 of 1: Probable malate:quinone oxidoreductase, gene mqo (Cj0393c), UniProt P56954, EC 1.1.5.4
  (S)-malate + a quinone = a quinol + oxaloacetate [RHEA:46012]
  Cofactors: FAD
  Function: Catalyzes oxidation of malate to oxaloacetate in the citric acid cycle. Donates electrons to quinones of the electron transfer chain (By similarity).

Sub-pathway: succinate from succinyl-CoA (ligase route)
Step 1 of 1: Succinate--CoA ligase [ADP-forming] subunit beta, gene sucC (Cj0533), UniProt Q9PHY1, EC 6.2.1.5
  succinyl-CoA + ADP + phosphate => succinate + ATP + CoA [RHEA:17661]
  succinyl-CoA + GDP + phosphate => GTP + succinate + CoA [RHEA:22120]
  Cofactors: Mg(2+)
  Evidence for the pathway: by sequence model
